A lipid-related gene of Homo sapiens (LIPID MAPS Proteome Database).

Summary: This gene encodes a WD-repeat protein that binds the cytoplasmic sphingomyelinase activation domain of the 55kD tumor necrosis factor receptor. This protein is required for TNF-mediated activation of neutral sphingomyelinase and may play a role in regulating TNF-induced cellular responses such as inflammation. Alternative splicing results in multiple transcript variants.[provided by RefSeq, Jan 2009]
Function: Couples the p55 TNF-receptor (TNF-R55 / TNFR1) to neutral sphingomyelinase (N-SMASE). Specifically binds to the N- smase activation domain of TNF-R55. May regulate ceramide production by N-SMASE.
Similarity: Contains 1 BEACH domain. {ECO
Similarity: Contains 1 GRAM domain.
Similarity: Contains 6 WD repeats. {ECO
Tissue Specificity: Ubiquitous.
GO function: receptor signaling protein activity (TAS); sphingomyelin phosphodiesterase activator activity (IEA)
GO process: ceramide metabolic process (TAS); intracellular signal transduction (TAS); positive regulation of apoptotic process (IEA); signal transduction (TAS)
GO component: cytoplasm (TAS)
Domains: BEACH domain; GRAM domain; PH-BEACH domain; WD40-repeat-containing domain; WD40/YVTN repeat-like-containing domain; WD40_repeat

The entry described above is NSMAF, neutral sphingomyelinase (N-SMase) activation associated factor (Homo sapiens).